Amino acids and related molecules in an organism that the file does not name
Subsystem of Published model iAN840m, a genome-scale metabolic model of an organism that the file does not name. It holds 1 reaction and 2 genes.
The model file names no subsystems; reactions are grouped by the subsystem or pathway that their identifiers have in BiGG, VMH, KEGG or MetaCyc, so a group may be only a fragment of its pathway.

1. Tryptophanase (L cysteine), EC 4.4.1.1, 4.4.1.28, 4.4.1.8
   L Cysteine + H2O_H2O → Hydrogen sulfide + Ammonium_H4N + Pyruvate_C3H3O3  (cytosol)
   Genes: metC2 or metC3